Compound: Phosphorhodopsin
KEGG compound C02456

Reactions
ATP + Rhodopsin <=> ADP + Phosphorhodopsin (R02903, EC 2.7.11.14)

Comment
Generic compound in reaction hierarchy

Cross-references
PubChem: 5476
